superpathway of demethylmenaquinol-9 biosynthesis

Source: MetaCyc pathway diagram

Processes:
1. chorismate <=> isochorismate
   catalysed by: MenF; PchA; salicylate synthase; EntC; VibC; MenF (needs or is activated by Mg2+) (inhibited by N-ethylmaleimide, L-dithiothreitol, 2-mercaptoethanol); DhbC; isochorismate synthase [chloroplast]; isochorismate synthase
2. H+ + isochorismate + 2-oxoglutarate => CO2 + 2-succinyl-5-enolpyruvoyl-6-hydroxy-3-cyclohexene-1-carboxylate
   catalysed by: MenD; 2-succinyl-5-enolpyruvyl-6-hydroxy-3-cyclohexene-1-carboxylate synthase; MenD (needs or is activated by thiamine diphosphate, Mn2+, Mg2+) (inhibited by tetrahydrothiamine diphosphate); AT1G68890 [chloroplast]
3. 2-succinyl-5-enolpyruvoyl-6-hydroxy-3-cyclohexene-1-carboxylate => (1R,6R)-6-hydroxy-2-succinylcyclohexa-2,4-diene-1-carboxylate + pyruvate
   catalysed by: AT1G68890 [chloroplast]; MenH
4. (1R,6R)-6-hydroxy-2-succinylcyclohexa-2,4-diene-1-carboxylate => H2O + 2-succinylbenzoate
   catalysed by: MenC; O-succinylbenzoate synthase; AT1G68890 [chloroplast]
5. 2-succinylbenzoate + coenzyme A + ATP => AMP + 4-(2'-carboxyphenyl)-4-oxobutyryl-CoA + diphosphate
   catalysed by: O-succinylbenzoate-CoA ligase; MenE; MenE (needs or is activated by Mg2+) (inhibited by diethylpyrocarbonate, Hg2+, Fe2+)
6. H+ + 4-(2'-carboxyphenyl)-4-oxobutyryl-CoA => H2O + 1,4-dihydroxy-2-naphthoyl-CoA
   catalysed by: MenB (needs or is activated by hydrogencarbonate) (inhibited by 1,4-dihydroxy-2-naphthoyl-CoA, nitrate); MenB
7. H2O + 1,4-dihydroxy-2-naphthoyl-CoA => coenzyme A + H+ + 2-carboxy-1,4-naphthoquinol
   catalysed by: 1,4-dihydroxy-2-naphthoyl-CoA hydrolase; AT1G68890 [chloroplast]; DHNA-CoA thioesterase [peroxisome]; MenI
8. 7 IPP + geranyl diphosphate => 7 diphosphate + all-trans-nonaprenyl diphosphate
   catalysed by: SdsA
9. H+ + 2-carboxy-1,4-naphthoquinol + all-trans-nonaprenyl diphosphate => demethylmenaquinol-9 + CO2 + diphosphate
   catalysed by: 1,4-dihydroxy-2-naphthoate:polyprenyltransferase [plasma membrane]

Identifier: PWY-5862
